BMS 189453
Homo sapiens, Comparative Toxicogenomics Database, MeSH C423184

Interactions in context:
- BMS 189453 inhibits the reaction [Tretinoin results in increased activity of NPHS1 enhancer] (PMID 12660332)
